VCPIP1
Organism: Homo sapiens

Complexes listed under this subunit:
- i-AAA complex: VCPIP1, YME1L1 [Compleat; PMID 16267274]